Caption: Proposed model of the direct and indirect effects of CTRP2 deficiency on adipose tissue and liver. CTRP2 deficiency stimulates lipolysis in adipose tissue by both activating PKA signaling pathway and up-regulating lipolytic enzymes (ATGL, HSL, MGL) expression. It also promotes TG secretion from liver by increasing phospholipid synthesis, enhancing VLDL assembly and secretion. Although the direct effects of CTRP2 on adipose tissue and adipocytes have been noted, the direct action of CTRP2 on liver still remains to be demonstrated. β3-AR, beta-3 adrenergic receptor; AC, adenylyl cyclase; DAG, diacylglycerol; MAG, monoacylglycerol.
Paper: C1q/TNF-related protein 2 (CTRP2) deletion promotes adipose tissue lipolysis and hepatic triglyceride secretion. Xia Lei, et al. J Biol Chem. 2019 Oct 25;294(43):15638-15649. PMC6816104, F8
Pathway figure: Proposed model of the direct and indirect effects of CTRP2 deficiency on adipose tissue and liver
